probable carbonic anhydrase (PA0102)

Organism: Pseudomonas aeruginosa PAO1
Location: Cytoplasmic
Specific function: carbonate dehydratase activity, zinc ion binding

Gene Ontology:
Function: carbonate dehydratase activity; zinc ion binding